MNXR166496: 22alpha-hydroxysteroid 23-monooxygenase

Reaction: reduced [NADPH--hemoprotein reductase] (MNXM1090405) + 3-epi-6-deoxocathasterone (MNXM732999) + O2 (MNXM735438) = oxidized [NADPH--hemoprotein reductase] (MNXM1090406) + 6-deoxotyphasterol (MNXM732428) + H2O (WATER)
Not balanced or not checked.
Compounds:
- reduced [NADPH--hemoprotein reductase] (MNXM1090405; rheaG:11964)
- 3-epi-6-deoxocathasterone (MNXM732999; chebi:59410), C28H50O2, charge 0, SMILES CC(C)[C@H](C)C[C@H](O)[C@@H](C)[C@H]1CC[C@H]2[C@@H]3CC[C@H]4C[C@H](O)CC[C@]4(C)[C@H]3CC[C@]12C
- O2 (MNXM735438; chebi:15379), O2, charge 0, SMILES O=O
- oxidized [NADPH--hemoprotein reductase] (MNXM1090406; rheaG:11965)
- 6-deoxotyphasterol (MNXM732428; chebi:20717), C28H50O3, charge 0, SMILES CC(C)[C@H](C)[C@@H](O)[C@H](O)[C@@H](C)[C@H]1CC[C@H]2[C@@H]3CC[C@H]4C[C@H](O)CC[C@]4(C)[C@H]3CC[C@]12C
- H2O (WATER; mnx:WATER), H2O, charge 0, SMILES [H]O[H]
EC numbers: 1.14.14.147 (22alpha-hydroxysteroid 23-monooxygenase)

The same reaction in each source database:
- Rhea 27321: 3-epi-6-deoxocathasterone + reduced [NADPH--hemoprotein reductase] + O2 = 6-deoxotyphasterol + oxidized [NADPH--hemoprotein reductase] + H2O + H(+)
